Automatic matches of the figure's words to Homo sapiens gene names (unchecked): APP, APOE, CA3

Caption: Proposed molecular interaction between two neuropathologies such as major depressive disorder and Alzheimer’s disease. It is impossible to avoid complexity, by reason of the many genotypes and phenotypes involved. Two molecular “cascades” are sketched and greatly simplified, as many more enzymes, proteins, transcription factors, genome changes, to name a few, are involved, opening new fields of research and therapeutic applications.A. Cortisol Depression Cascade. The currently established genome of more than 40% of chronic, long-standing, depressed-anxious-stressed patients – which are short mutant alleles of the serotonin transporter protein genes (5-HTT) carriers – induces a vulnerability to the personality threshold to withstand normal and severe life adversities and diseases. Significantly, in more (40–50%) carriers of 5-HTT short alleles than not, they develop depressive major crises or chronic dysthymia with long term, severe anxiety and stress. Chronic depression elevates corticotrophin release factor, activating the hypothalamus-pituitary-adrenal axis and increasing cortisol levels significantly, particularly in hippocampal areas with glycocorticoid and mineralocorticoid receptors. Neurotransmitters are led to dyshomeostasis and glucose uptake falls in hippocampal neurons. Glutamate receptors (NMDARs) in particular are robustly activated, and intracellular Calcium elevated. These two factors contribute to oxidative stress and, directly, to inhibition of hippocampal neurogenesis and atrophy, impairing its inhibition of CRF and elevating its levels, closing the cycle.B. The “Aging Alzheimer Cascade” progresses during late life, influencing and influenced by free radicals – reactive oxygen species (ROS) and reactive nitrogen species (RNS), oxidative stress, redox transition metals – iron (Fe) and copper (Cu), and increased deposition of amyloid-β peptide (Aβ) as a consequence of increased levels of amyloid-β protein precursor (AβPP); and of Tau and Apolipoprotein Eε4 (ApoEε4). During aging, two main factors may contribute to close the cycle: 1 - accumulation of free radicals-oxidative stress with damage to proteins, fatty acids, glycoproteins, DNA; and 2 - genetic vulnerability: mutant alleles in specific genes leading to dysfunction of the many complex – defense and pathological - roles of the key proteins in AD: AβPP, Aβ, Tau, ApoE4; possible accumulation, with long-term life repetitions, of “transcriptional continuity errors”, and other unknown factors. Finally, the advent of Alzheimer’s disease closes the cycle, since it means fast brain aging. The figure does not indicate whether AD is the normal final pathway--a closed system with no entries or deaths, at 100 years of age, persons without AD are the absolute minority (17–20%); and AD individuals are the majority (70–80%) ().This Figure, which exhibits the various interactions of both cascades, raises the question of whether these pathologies are analogous or very close biological processes which occur sequentially during the life cycles.
Paper: PARALLELS BETWEEN MAJOR DEPRESSIVE DISORDER AND ALZHEIMER’S DISEASE: ROLE OF OXIDATIVE STRESS AND GENETIC VULNERABILITY. Roberto Rodrigues, et al. Cell Mol Neurobiol. ;34(7):925-949. PMC4163504, Fig. 1
Pathway figure: Proposed molecular interaction between two neuropathologies such as major depressive disorder and Alzheimer’s disease
